# CCM2-ICAP1-KRIT1 complex

Organism: Homo sapiens
Source: CORUM
Cell line: HEK-293T cells
Purification: coimmunoprecipitation
Reference: PMID 16037064

Subunits (3):
- KRIT1 (KRIT1 ankyrin repeat containing): Krev interaction trapped protein 1
- CCM2 (CCM2 scaffold protein): Cerebral cavernous malformations 2 protein
- ITGB1BP1 (integrin subunit beta 1 binding protein 1): Integrin beta-1-binding protein 1

Functions: cell adhesion
